Nbl1 (MGI:MGI:104591)
GO-CAM causal activity model. Organism: Mus musculus.

Annotated activities:
- Nbl1 acts causally upstream of or within neuron projection morphogenesis [PMID 16325379]
- Nbl1 acts causally upstream of or within positive regulation of neuron differentiation [PMID 16325379]
- Nbl1 acts causally upstream of or within negative regulation of BMP signaling pathway [PMID 23676271]